dTDP-4-formamido-4,6-dideoxy-alpha-D-glucose (cpd31955) in ModelSEED biochemistry

formula C17H25N3O15P2, charge -2, mass 573.343; SMILES Cc1cn([C@H]2C[C@H](O)[C@@H](COP(=O)([O-])OP(=O)([O-])O[C@H]3O[C@H](C)[C@@H](NC=O)[C@H](O)[C@H]3O)O2)c(=O)[nH]c1=O; InChIKey QULUVRDLMBXPHO-GJSHGOAISA-L

Synonyms: dTDP-Qui4NFo

MetaCyc CPD-21402; ChEBI 138034

Formed in:
- dTDP-4-amino-4,6-dideoxy-D-glucose + FORMYL-THF-GLU-N <=> H+ + THF-GLU-N + dTDP-4-formamido-4,6-dideoxy-alpha-D-glucose (rxn44378)
- 10-Formyltetrahydrofolate + dTDP-4-amino-4,6-dideoxy-D-glucose <=> H+ + Tetrahydrofolate + dTDP-4-formamido-4,6-dideoxy-alpha-D-glucose (rxn53624)